MNXR162461: Enoyl Coenzyme A Hydratase

Reaction: (2E,9Z,12Z)-octadecatrienoyl-CoA (MNXM146682) + H2O (WATER) = (3S)-3-hydroxylinoleoyl-CoA (MNXM733854)
Mass and charge balanced.

The same reaction in each source database:
- BiGG RE1523M (Enoyl Coenzyme A Hydratase): (3S)-3-hydroxylinoleoyl-CoA = H2O H2O + Trans,Cis,Cis-2,9,12-Octadecatrienoyl Coenzyme A
- BiGG RE1523X (Enoyl Coenzyme A Hydratase): (3S)-3-hydroxylinoleoyl-CoA = H2O H2O + Trans,Cis,Cis-2,9,12-Octadecatrienoyl Coenzyme A
- VMH RE1523M: Water + trans,cis,cis-2,9,12-octadecatrienoyl-CoA => (3S)-3-hydroxylinoleoyl-CoA
- VMH RE1523X: Water + trans,cis,cis-2,9,12-octadecatrienoyl-CoA => (3S)-3-hydroxylinoleoyl-CoA
